One subsystem of Genome-scale metabolic model of Staphylococcus epidermidis ATCC 12228 (BioModels MODEL2012220002), a genome-scale metabolic model of Staphylococcus epidermidis ATCC 12228: 11 reactions and 11 genes.

- 2-Oxoglutarate + D-Alanine <=> D-Glutamate + Pyruvate in the cytosol. D-alanine transaminase (EC 2.6.1.21), encoded by NP_764978.1. Rhea 15869, 15870; KEGG R01148; MetaNetX MNXR95696, MNXR629.
- Acetaldehyde + H2O + NAD+ => Acetate + 2 H+ + NADH in the cytosol. Aldehyde dehydrogenase (acetaldehyde, NAD) (EC 1.2.1.3, 1.2.1.5), encoded by NP_765158.1 and NP_765626.1. Rhea 25294, 25295; KEGG R00710; MetaNetX MNXR95749, MNXR657.
- 2-Oxoglutarate + Ornithine => L-Glutamate + L-Glutamate 5-semialdehyde in the cytosol. Ornithine transaminase (EC 2.6.1.13), encoded by NP_764208.1. Rhea 25160, 25161; KEGG R00667; MetaNetX MNXR102220, MNXR32050.
- L-Glutamate 5-semialdehyde + H2O + NAD+ => L-Glutamate + 2 H+ + NADH in the cytosol. PUTA3 (EC 1.5.1.12, 1.2.1.88), encoded by NP_765671.1. Rhea 30235, 30238; KEGG R00245; MetaNetX MNXR103352.
- H2O + NADP+ + Succinic semialdehyde => 2 H+ + NADPH + Succinate in the cytosol. Succinate-semialdehyde dehydrogenase (NADP) (EC 1.2.1.16, 1.2.1.79), encoded by NP_765275.1. Rhea 13213, 13214; KEGG R00714; MetaNetX MNXR104541, MNXR4910.
- Acetyl-CoA + Putrescine => N Acetylputrescine + CoA + H+ in the cytosol. Putrescine acetyltransferase (EC 2.3.1.57), encoded by NP_763581.1 or NP_763601.1. Rhea 25184, 25182; KEGG R01154; MetaNetX MNXR103335.
- Acetyl-CoA + Spermidine => N1-Acetylspermidine + CoA + H+ in the cytosol. Spermidine acetyltransferase (EC 2.3.1.57), encoded by NP_763581.1 or NP_763601.1. Rhea 28150, 28151; MetaNetX MNXR104491.
- Acetyl-CoA + Spermidine => N8-Acetylspermidine + CoA + H+ in the cytosol. Spermidine acetyltransferase (N8) (EC 2.3.1.57, 2.6.1.29), encoded by NP_765858.1. Rhea 28270, 28271; MetaNetX MNXR104492.
- 1-Pyrroline-5-carboxylate + 2 H2O + NAD+ => L-Glutamate + H+ + NADH in the cytosol. 1-pyrroline-5-carboxylate dehydrogenase (EC 1.2.1.88, 1.5.1.12), encoded by NP_765671.1. Rhea 16417, 16418; KEGG R00707; MetaNetX MNXR102301, MNXR69619.
- 1-Pyrroline-5-carboxylate + 2 H+ + NADPH => NADP+ + L-Proline in the cytosol. Pyrroline-5-carboxylate reductase (EC 1.5.1.2), encoded by NP_764741.1. Rhea 14109, 14110; KEGG R01251; MetaNetX MNXR102302, MNXR7299.
- FAD + L-Proline => 1-Pyrroline-5-carboxylate + FADH2 + H+ in the cytosol. Proline dehydrogenase (EC 1.5.-.-, 1.5.99.8), encoded by NP_764992.1. Rhea 26124, 26125; KEGG R10507; MetaNetX MNXR103187, MNXR84020.

Genes: NP_764978.1, NP_765158.1, NP_765626.1, NP_764208.1, NP_765671.1, NP_764741.1, NP_764992.1, NP_765275.1, NP_763581.1, NP_763601.1, NP_765858.1

Subsystem: sep00330